# HIPK4

Organism: Mus musculus
Source: iPTMnet
Note: the organism is that of the substrates

Substrates (phosphorylation sites) (1):
- Trp53 (transformation related protein 53): S12 (UniProt); PMID 18022393
